Pathway figure: Analysis of the Immune Responses in the Ileum of Gnotobiotic Pigs Infected with the Recombinant GII.p12_GII.3 Human Norovirus by mRNA Sequencing
Paper: PMC7826840
Candidate Homo sapiens genes, from OCR of the figure and alias matching: ICAM1, CD86, CD40, CD80, CD28, GRB2, ICOS, CD4, VAV1, GATA3, IL24
